# Long-chain acyl-[acyl-carrier protein]
KEGG compound C20683

## Properties
Formula: C3H4OSR2

## Reactions
ATP + Long-chain fatty acid + Acyl-carrier protein <=> AMP + Diphosphate + Long-chain acyl-[acyl-carrier protein] (R01406, EC 6.2.1.20)
Long-chain aldehyde + Acyl-carrier protein + NAD+ <=> Long-chain acyl-[acyl-carrier protein] + NADH + H+ (R09484, EC 1.2.1.80)
Long-chain aldehyde + Acyl-carrier protein + NADP+ <=> Long-chain acyl-[acyl-carrier protein] + NADPH + H+ (R09485, EC 1.2.1.80)
Long-chain acyl-[acyl-carrier protein] + 2 Reduced flavodoxin + 3 Oxygen <=> Pimeloyl-[acyl-carrier protein] + n-Alkanal + 2 Oxidized flavodoxin + 3 H2O (R10123, EC 1.14.14.46)
Long-chain acyl-[acyl-carrier protein] + H2O <=> Acyl-carrier protein + Long-chain fatty acid (R12329, EC 3.1.2.14, 3.1.2.21)
Long-chain acyl-[acyl-carrier protein] + Malonyl-[acyl-carrier protein] <=> Long-chain 3-oxoacyl-[acyl-carrier protein] + CO2 + Acyl-carrier protein (R13258, EC 2.3.1.293)
Long-chain acyl-[acyl-carrier protein] + NAD+ <=> Long-chain trans-2-enoyl-[acyl-carrier protein] + NADH + H+ (R13261, EC 1.3.1.118)

## Pathways
Fatty acid biosynthesis (map00061)
Fatty acid degradation (map00071)
Mycolic acid biosynthesis (map00074)
Biotin metabolism (map00780)
Metabolic pathways (map01100)
Biosynthesis of secondary metabolites (map01110)
Biosynthesis of cofactors (map01240)

## Modules
Biotin biosynthesis, BioI pathway, long-chain-acyl-ACP => pimeloyl-ACP => biotin (M00573)

## Comment
Generic compound in reaction hierarchy
S-R= acyl-carrier protein

## Cross-references
PubChem: 172232403
